Calvin cycle in Staphylococcus aureus (strain Mu50 / ATCC 700699)

Class: Carbohydrate biosynthesis

Member: Transketolase, gene tkt (SAV1342), UniProt P66962, EC 2.2.1.1
  D-sedoheptulose 7-phosphate + D-glyceraldehyde 3-phosphate = aldehydo-D-ribose 5-phosphate + D-xylulose 5-phosphate [RHEA:10508]
  Cofactors: Mg(2+), Ca(2+), Mn(2+), Co(2+), thiamine diphosphate
  Function: Catalyzes the transfer of a two-carbon ketol group from a ketose donor to an aldose acceptor, via a covalent intermediate with the cofactor thiamine pyrophosphate (By similarity). Thus, catalyzes the reversible transfer of a two-carbon ketol group from sedoheptulose-7-phosphate to glyceraldehyde-3-phosphate, producing xylulose-5-phosphate and ribose-5-phosphate (By similarity).
  Evidence for the pathway: curator inference
